Pathway figure: Pathways for (A) Maturity Onset Diabetes of the Young (hsa04950), (B) type 2 diabetes (hsa04930), and (C) Notch signaling pathway (hsa04330); adapted from Kanehisa, et al []
Paper: POTENTIAL EPIGENETIC DYSREGULATION OF GENES ASSOCIATED WITH MODY AND TYPE 2 DIABETES IN HUMANS EXPOSED TO A DIABETIC INTRAUTERINE ENVIRONMENT: AN ANALYSIS OF GENOME-WIDE DNA METHYLATION. Melissa C del Rosario, et al. Metabolism. ;63(5):654-660. PMC3995826, F2
Automatic matches of the figure's words to Homo sapiens gene names (unchecked): DLL3, LFNG, MFNG, INSR, INS, NCSTN, NUMBL, MTOR, PRKCZ, MICD, MAML2, MAFA, MAML3, CCK, PTCRA

Caption: Pathways for (A) Maturity Onset Diabetes of the Young (hsa04950), (B) type 2 diabetes (hsa04930), and (C) Notch signaling pathway (hsa04330); adapted from Kanehisa, et al []. Genes in the pathways which are hypermethylated in ODM compared with ONDM are shown in red boxes, while hypomethylated genes are shown in blue boxes. Genes that did not show differential methylation are in gray boxes. Boxes for INS and CTBP2 are marked with both red and blue indicating that two separate regions with different methylation status overlapped with the promoter of these two genes.
